MNXR193622: formation of Escherichia coli O:44 O antigen

Reaction: alpha-D-Man-(1->2)-alpha-D-Man-(1->2)-beta-D-Man-(1->3)-GlcNAc-PP-undecaprenol (MNXM1132503) + beta-D-Glc-PP-Und (MNXM818882) = alpha-D-Man-(1->2)-alpha-D-Man-(1->2)-[alpha-D-Glc-(1->3))]-beta-D-Man-(1->3)-alpha-D-GlcNAc-PP-Und (MNXM1132924) + di-trans,octa-cis-undecaprenyl phosphate (MNXM1372532) + H(+) (MNXM1)
Mass and charge balanced.
Compounds:
- alpha-D-Man-(1->2)-alpha-D-Man-(1->2)-beta-D-Man-(1->3)-GlcNAc-PP-undecaprenol (MNXM1132503; metacycM:CPD-23760), C81H133NO27P2, charge -2, SMILES CC(=O)N[C@H]1[C@@H](OP(=O)([O-])OP(=O)([O-])OC/C=C(/C)CC/C=C(/C)CC/C=C(/C)CC/C=C(/C)CC/C=C(/C)CC/C=C(/C)CC/C=C(/C)CC/C=C(/C)CC/C=C(\C)CC/C=C(\C)CCC=C(C)C)O[C@H](CO)[C@@H](O)[C@@H]1O[C@@H]1O[C@H](CO)[C@@H](O)[C@H](O)[C@@H]1O[C@H]1O[C@H](CO)[C@@H](O)[C@H](O)[C@@H]1O[C@H]1O[C@H](CO)[C@@H](O)[C@H](O)[C@@H]1O
- beta-D-Glc-PP-Und (MNXM818882; metacycM:CPD-20966), C61H100O9P, charge -1, SMILES CC(C)=CCC/C(C)=C/CC/C(C)=C/CC/C(C)=C\CC/C(C)=C\CC/C(C)=C\CC/C(C)=C\CC/C(C)=C\CC/C(C)=C\CC/C(C)=C\CC/C(C)=C\COP(=O)([O-])O[C@@H]1O[C@H](CO)[C@@H](O)[C@H](O)[C@H]1O
- alpha-D-Man-(1->2)-alpha-D-Man-(1->2)-[alpha-D-Glc-(1->3))]-beta-D-Man-(1->3)-alpha-D-GlcNAc-PP-Und (MNXM1132924; metacycM:CPD-24453), C87H143NO32P2, charge -2, SMILES CC(=O)N[C@H]1[C@@H](OP(=O)([O-])OP(=O)([O-])OC/C=C(/C)CC/C=C(/C)CC/C=C(/C)CC/C=C(/C)CC/C=C(/C)CC/C=C(/C)CC/C=C(/C)CC/C=C(/C)CC/C=C(\C)CC/C=C(\C)CCC=C(C)C)O[C@H](CO)[C@@H](O)[C@@H]1O[C@@H]1O[C@H](CO)[C@@H](O)[C@H](O[C@H]2O[C@H](CO)[C@@H](O)[C@H](O)[C@H]2O)[C@@H]1O[C@H]1O[C@H](CO)[C@@H](O)[C@H](O)[C@@H]1O[C@H]1O[C@H](CO)[C@@H](O)[C@H](O)[C@@H]1O
- di-trans,octa-cis-undecaprenyl phosphate (MNXM1372532; chebi:60392), C55H89O4P, charge -2, SMILES CC(C)=CCC/C(C)=C/CC/C(C)=C/CC/C(C)=C\CC/C(C)=C\CC/C(C)=C\CC/C(C)=C\CC/C(C)=C\CC/C(C)=C\CC/C(C)=C\CC/C(C)=C\COP(=O)([O-])[O-]
- H(+) (MNXM1; mnx:PROTON), H, charge 1, SMILES [H+]
EC numbers: 2.4.1

The same reaction in each source database:
- MetaCyc RXN-22050 (formation of Escherichia coli O:44 O antigen): beta-D-Glc-PP-Und + alpha-D-Man-(1->2)-alpha-D-Man-(1->2)-beta-D-Man-(1->3)-GlcNAc-PP-undecaprenol => alpha-D-Man-(1->2)-alpha-D-Man-(1->2)-[alpha-D-Glc-(1->3))]-beta-D-Man-(1->3)-alpha-D-GlcNAc-PP-Und + di-trans,octa-cis-undecaprenyl phosphate + H+
